OSTC (oligosaccharyltransferase complex subunit)
Signalling relations curated in SPIKE. Organism: Homo sapiens.

Interacts with: TSC22D1 (IP) [PMID 17353931]